SynGO synapse annotation of Hsp90aa1
Organism: Rattus norvegicus
Type: Gene Ontology causal activity model
Rationale: Fig1A: Addition of radicicol, a cell-permeable specific inhibitor of hsp90, produced a rapid decrease in AMPA receptor-mediated currents. Addition of an equivalent amount of the radicicol vehicle (0.1% DMSO) did not alter AMPA transmission. Fig1B: Changes in response amplitude shown in Figure 1A were not attributable to systematic variations in access resistance during the recordings. Fig3: Slices preincubated in radicicol showed a significant decrease in AMPA/NMDA ratio compared with naive slices or with slices treated with vehicle (DMSO). Geldanamycin, a chemically different inhibitor of hsp90 also showed significantly reduced AMPA/NMDA ratios. Fig5: Recombinant homomeric AMPA receptor subunit (GluR2 R586Q) was expressed in organotypic hippocampal slices. The mutation R586Q at the channel pore prevents the receptor from conducting outward currents at positive membrane potentials (inward rectification). The synaptic delivery of the recombinant receptor can be detected as an increase in the ratio of the AMPA receptor-mediated response at -60 mV versus the response at +40 mV (rectification index). In the absence of radicicol, expression of the recombinant receptor produced inward rectification (increase in the rectification index) compared to control indicating the delivery of the homomeric receptor. Thirty-minute incubation with radicicol on slices expressing GluR2 (R586Q) blocked this rectification because GluR2 receptors might be constitutively cycling in and out of synapses. This suggests the probable role of hsp90 for either the synaptic reinsertion of AMPA receptors during their continuous cycling or their stability once inserted at synapses. 19/01/2021 Dnyanada: PMID:10478836 demonstrates specificity of the Hsp90 inhibitor, radicicol.. Experimental description: hippocampal slices are prepared from young rats (postnatal days 5-7) and placed in culture on semi-porous membranes as described in Gahwiler et al., 1997.

Annotated activities:
1. activity of Hsp90aa1 [patch-clamp recording, pharmacological assay: PMID 15152036]
   part of: regulation of postsynaptic membrane neurotransmitter receptor levels (occurs in hippocampal formation) [PMID 15152036]

Gene products: Hsp90aa1